Calcium Channel Blockers
organism not stated, Comparative Toxicogenomics Database, MeSH D002121

Calcium Channel Blockers results in decreased susceptibility to protein alternative form:
- ANG, EDN1 (PMID 9605596)

Effects on cell and tissue processes:
- Calcium Channel Blockers results in decreased monoatomic ion transport, in Muscle, Smooth, Vascular (PMID 9313622, 9605596)
- Calcium Channel Blockers inhibits the reaction [AGT protein alternative form results in increased vasoconstriction], in Blood Vessels, Endothelial Cells (PMID 9313622)
- Calcium Channel Blockers inhibits the reaction [EDN1 protein results in increased vasoconstriction], in Blood Vessels, Endothelial Cells (PMID 9313622)
- Calcium Channel Blockers promotes the reaction [Nitric Oxide results in increased vasodilation], in Blood Vessels (PMID 9313622)
- Calcium Channel Blockers promotes the reaction [Nitric Oxide results in increased vasodilation], in Muscle, Smooth, Vascular (PMID 9605596)
- Calcium Channel Blockers results in increased vasodilation, in Blood Vessels (PMID 18239182)
